E 6080
Mus musculus, Comparative Toxicogenomics Database, MeSH C064507

E 6080 results in decreased activity of protein:
- Alox5 (PMID 7812673)

Interactions in context:
- E 6080 inhibits the reaction [Tetradecanoylphorbol Acetate results in increased activity of MPO protein] (PMID 7812673)
